Relations of Homo sapiens 6-phosphonatooxy-D-gluconate in HumanCyc, through Pathway Commons
The pairs below are inferred automatically from reactions and complexes. Any citations are for those, not for the pair itself.

6-phosphonatooxy-D-gluconate is produced from D-gluconate [PMID 10978316].